RHEA:69560: D-mannose(out) + H(+)(out) = D-mannose(in) + H(+)(in)

Left side:
- D-mannose [D-mannopyranose] (outside): CHEBI:4208; formula C6H12O6, charge 0; SMILES OC[C@H]1OC(O)[C@@H](O)[C@@H](O)[C@@H]1O
- H(+) [hydron] (outside): CHEBI:15378; formula H, charge 1; SMILES [H+]
Right side:
- D-mannose [D-mannopyranose] (inside): CHEBI:4208; formula C6H12O6, charge 0; SMILES OC[C@H]1OC(O)[C@@H](O)[C@@H](O)[C@@H]1O
- H(+) [hydron] (inside): CHEBI:15378; formula H, charge 1; SMILES [H+]
Reaction SMILES (left to right): OC[C@H]1OC(O)[C@@H](O)[C@@H](O)[C@@H]1O.[H+]>>OC[C@H]1OC(O)[C@@H](O)[C@@H](O)[C@@H]1O.[H+]
Status: approved, transport across a membrane, chemically balanced.

Enzymes curated in Swiss-Prot (1 proteins, 1 organisms):
- Arabidopsis thaliana (Mouse-ear cress): STP10, Sugar transport protein 10 (Q9LT15; physiological direction left-to-right; experimental; PMID:26893494)

Literature: PMID:26893494, PMID:30679446
